Ubiquinone biosynthesis in Candida dubliniensis (strain CD36 / ATCC MYA-646 / CBS 7987 / NCPF 3949 / NRRL Y-17841) (Yeast)

Class: Cofactor biosynthesis

Member: Ubiquinone biosynthesis protein COQ4, mitochondrial, gene COQ4, UniProt B9W797, EC 4.1.1.130
  a 4-hydroxy-3-methoxy-5-(all-trans-polyprenyl)benzoate + H(+) = a 2-methoxy-6-(all-trans-polyprenyl)phenol + CO2 [RHEA:81179]
  Cofactors: Zn(2+)
  Location: Mitochondrion inner membrane; Peripheral membrane protein; Matrix side
  Evidence for the pathway: by sequence model
